glycolysis III (from glucose)

Organisms with evidence: Streptococcus mutans, Homo sapiens, Escherichia coli str. K-12 substr. MG1655, Arabidopsis thaliana, Saccharomyces cerevisiae, Thermotoga maritima, Nicotiana tabacum, Giardia duodenalis, Bacillus subtilis, Spinacia oleracea, Bifidobacterium bifidum, Sulfurisphaera tokodaii, Limosilactobacillus fermentum, Lactococcus lactis, Mycoplasmoides pneumoniae M129, Pyrococcus furiosus, Mycobacterium tuberculosis H37Rv, Escherichia coli O157:H7, Methanocaldococcus jannaschii, Enterococcus faecalis, Synechocystis sp. PCC 6803, Lactobacillus delbrueckii subsp. bulgaricus, Methanothermobacter thermautotrophicus str. Delta H, Pyrococcus woesei, Pinus sylvestris, Solanum tuberosum, Ogataea angusta, Heyndrickxia coagulans, [Candida] boidinii, Zea mays, Synechococcus elongatus PCC 7942 = FACHB-805, Hevea brasiliensis, Lactiplantibacillus plantarum, Methylorubrum extorquens AM1, Thermoproteus tenax, Streptococcus sanguinis
Source: MetaCyc

Reactions in order:
1. D-glucopyranose + ATP => D-glucopyranose 6-phosphate + ADP + H+ (EC 2.7.1.1, 2.7.1.2; GLUCOKIN-RXN)
   enzyme: glucokinase [Streptococcus mutans], encoded by glk (Q8DVE8); activated by Co2+ (allosteric), Mn2+ (allosteric); inhibited by β-D-glucose 6-phosphate (competitive), ADP (noncompetitive)
   enzyme: D-glucopyranose 6-kinase [Homo sapiens], encoded by HK3 (P52790), HK1 (P19367); located in membrane
   enzyme: glucokinase [Escherichia coli], encoded by glk (b2388); inhibited by D-glucosamine, phosphoenolpyruvate (competitive); located in cytosol
   enzyme: hexokinase [Arabidopsis thaliana], encoded by HXK2 (At2g19860), HXK1 (At4g29130)
   enzyme: glucokinase [Saccharomyces cerevisiae], encoded by GLK1 (YCL040W)
   enzyme: glucokinase [Thermotoga maritima], encoded by glk (TM_1469); activated by Co2+ (allosteric), Mn2+ (allosteric), Mg2+ (allosteric)
   enzyme: ATP:D-glucose 6-phosphotransferase [Nicotiana tabacum], encoded by Hxk2 (Q6Q8A5); located in chloroplast stroma
   enzyme: D-glucopyranose 6-kinase [Homo sapiens], encoded by HK2 (P52789); located in mitochondrial outer membrane
   enzyme: α-D-glucopyranose 6-kinase [Homo sapiens], encoded by HK2 (P52789); located in mitochondrial outer membrane
   enzyme: glucokinase [Homo sapiens], encoded by GCK (P35557)
   enzyme: α-D-glucopyranose 6-kinase [Homo sapiens], encoded by HK3 (P52790), HK1 (P19367); located in membrane
   enzyme: glucokinase [Giardia intestinalis], encoded by GL50803_8826 (E2RU42); inhibited by ADP (competitive), β-D-glucose 6-phosphate (competitive)
   enzyme: glucokinase [Bacillus subtilis], encoded by glcK (BSU24850); located in cytosol
2. α-D-glucose 6-phosphate <=> β-D-fructofuranose 6-phosphate (EC 5.3.1.9; PGLUCISOM-RXN)
   enzyme: phosphoglucose isomerase [Arabidopsis thaliana], encoded by PGI1 (At4g24620); located in plastid
   enzyme: glucose-6-phosphate isomerase [Escherichia coli], encoded by pgi (b4025); inhibited by phosphoenolpyruvate (competitive), D-gluconate 6-phosphate; located in cytosol
   enzyme: phosphohexose isomerase, gene not recorded; inhibited by Hg2+, Ni2+, Sr2+, Zn2+, Cd2+, D-gluconate 6-phosphate (competitive), D-ribulose 5-phosphate (competitive), D-ribose 5-phosphate (competitive)
   enzyme: glucose-6-phosphate isomerase [Saccharomyces cerevisiae], encoded by PGI1 (YBR196C)
   enzyme: glucose-6-phosphate isomerase, gene not recorded (protein cytosolic glucose-6-phosphate isomerase)
   enzyme: glucose-6-phosphate isomerase [Spinacia oleracea], encoded by GPIS; located in cytoplasm
   enzyme: glucose-6-phosphate isomerase [Bifidobacterium bifidum], encoded by pgi
   enzyme: glucose-6-phosphate isomerase [Sulfolobus tokodaii], encoded by ST0242 (STK_02420)
   enzyme: glucose-6-phosphate isomerase [Lactobacillus fermentum], encoded by fruI (Q83XM3)
   enzyme: glucose-6-phosphate isomerase [Lactococcus lactis], encoded by pgi (LL2168)
   enzyme: glucose-6-phosphate isomerase [Homo sapiens], encoded by GPI (P06744)
   enzyme: glucose-6-phosphate isomerase [Mycoplasma pneumoniae], encoded by pgi (MPN_250); located in cytosol
   enzyme: glucose-6-phosphate isomerase [Giardia intestinalis], encoded by GL50803_9115 (E2RTY6)
   enzyme: glucose-6-phosphate isomerase [Pyrococcus furiosus], encoded by pgiA (PF0196)
   enzyme: glucose-6-phosphate isomerase [Thermotoga maritima], encoded by pgi (TM_1385)
   enzyme: glucose-6-phosphate isomerase [Mycobacterium tuberculosis], encoded by pgi (Rv0946c); located in inner membrane (sensu Actinobacteria), cytosol
3. ATP + β-D-fructofuranose 6-phosphate => H+ + ADP + β-D-fructose 1,6-bisphosphate (EC 2.7.1.11; 6PFRUCTPHOS-RXN)
   enzyme: 6-phosphofructose kinase [Escherichia coli], encoded by pfkA (Z5460)
   enzyme: 6-phosphofructokinase, gene not recorded (protein cytosolic 6-phosphofructokinase); inhibited by ATP
   enzyme: 6-phosphofructokinase [Homo sapiens], encoded by PFKP (Q01813), PFKM (P08237), PFKL (P17858); located in cytosol
   enzyme: 6-phosphofructokinase, gene not recorded (protein 6-phosphofructokinase subunit); activated by citrate (allosteric), β-D-fructofuranose 6-phosphate (allosteric); inhibited by 3-phospho-D-glycerate, phosphoenolpyruvate, 2-phospho-D-glycerate, ATP, ADP (competitive), sodium sulfate, ADP (uncompetitive)
   enzyme: phosphofructokinase [Thermotoga maritima], encoded by pfkA (TM_0209)
   enzyme: 6-phosphofructokinase, gene not recorded (protein plastidic 6-phosphofructokinase); activated by phosphate; inhibited by 2-phospho-D-glycerate, 2-phosphoglycolate, phosphoenolpyruvate, 3-phospho-D-glyceroyl phosphate, ADP
   enzyme: 6-phosphofructokinase [Mycoplasma pneumoniae], encoded by pfkA (MPN_302)
   enzyme: 6-phosphofructokinase [Escherichia coli], encoded by pfkA (b3916); cofactors: Mg2+; activated by GDP (allosteric), β-D-fructofuranose 6-phosphate, ADP (allosteric); inhibited by phosphoenolpyruvate (allosteric); located in cytosol
   enzyme: 6-phosphofructokinase, gene not recorded (protein cytosolic 6-phosphofructokinase); inhibited by 3-phospho-D-glyceroyl phosphate, 2-phosphoglycolate, ADP, phosphoenolpyruvate
   enzyme: phosphofructokinase [Saccharomyces cerevisiae], encoded by PFK1 (YGR240C) + PFK2 (YMR205C); located in cytosol, mitochondrial outer membrane, mitochondrion, cytoplasm
   enzyme: 6-phosphofructokinase [Escherichia coli], encoded by pfkB (b1723); cofactors: Mg2+; activated by PTSH-MONOMER (allosteric); inhibited by β-D-fructose 1,6-bisphosphate (competitive), phosphate, ATP (allosteric), K+; located in cytosol
   enzyme: 6-phosphofructokinase, gene not recorded (protein chloroplastic 6-phosphofructokinase); inhibited by ATP, 2-phosphoglycolate, 3-phospho-D-glycerate, 2-phospho-D-glycerate, phosphoenolpyruvate
   enzyme: 6-phosphofructokinase [Lactococcus lactis], encoded by pfkA (P0DOB6)
4. β-D-fructose 1,6-bisphosphate <=> glycerone phosphate + D-glyceraldehyde 3-phosphate (EC 4.1.2.13; F16ALDOLASE-RXN)
   enzyme: fructose-1,6-bisphosphate aldolase, gene not recorded (protein cytosolic fructose-bisphosphate aldolase)
   enzyme: D-fructose-1,6-bisphosphate D-glyceraldehyde-3-phosphate-lyase (glycerone-phosphate-forming) [Methanocaldococcus jannaschii], encoded by MJ1585
   enzyme: fructose-1,6-bisphosphate aldolase, gene not recorded (protein fructose-1,6-bisphosphate aldolase subunit); inhibited by D-ribose 5-phosphate (competitive), AMP (competitive), ADP (competitive), ATP
   enzyme: fructose bisphosphate aldolase, gene not recorded (protein fructose bisphosphate aldolase subunit); inhibited by EDTA
   enzyme: fructose-bisphosphate aldolase [Homo sapiens], encoded by ALDOC (P09972), ALDOA (P04075)
   enzyme: fructose-1,6-bisphosphate aldolase [Spinacia oleracea], encoded by FBA2 (P16096); located in chloroplast
   enzyme: fructose-1,6-bisphosphate aldolase, gene not recorded; activated by D-ribose 5-phosphate; inhibited by L-dehydro-ascorbate, phosphoenolpyruvate, D-gluconate 6-phosphate
   enzyme: fructose-bisphosphate aldolase, gene not recorded
   enzyme: fructose bisphosphate aldolase [Escherichia coli], encoded by fbaA (b2925); cofactors: Zn2+; activated by ammonium, K+; inhibited by Ni2+, EDTA; located in cell wall (sensu Gram-negative Bacteria), inner membrane (sensu Gram-negative Bacteria), cytosol
   enzyme: fructose-1,6-bisphosphate aldolase [Methanocaldococcus jannaschii], encoded by aroA' (MJ0400)
   enzyme: fructose-bisphosphate aldolase, gene not recorded; cofactors: Zn2+
   enzyme: fructose-1,6-bisphosphate aldolase [Spinacia oleracea], encoded by FBA1 (P29356); located in cytosol
   enzyme: fructose-bisphosphate aldolase [Escherichia coli], encoded by fbaB (b2097); activated by citrate; inhibited by borohydride (irreversible); located in cytosol
   enzyme: fructose-1,6-bisphosphate aldolase [Pyrococcus furiosus], encoded by fba (PF1956); activated by citrate
   enzyme: D-fructose 1,6-bisphosphate aldolase, gene not recorded (protein fructose-1,6-biphosphate aldolase); inhibited by glycerone phosphate (competitive)
   enzyme: fructose-bisphosphate aldolase [Mycoplasma pneumoniae], encoded by fba (MPN_025)
   enzyme: fructose-bisphosphate aldolase [Homo sapiens], encoded by ALDOB (P05062); located in cytoplasm
   enzyme: fructose-bisphosphate aldolase [Enterococcus faecalis], encoded by fba
   enzyme: fructose-bisphosphate aldolase [Synechocystis sp. PCC 6803], encoded by fbaA (sll0018), fbaB (slr0943)
5. glycerone phosphate <=> D-glyceraldehyde 3-phosphate (EC 5.3.1.1; TRIOSEPISOMERIZATION-RXN)
   enzyme: triosephosphate isomerase [Lactococcus lactis], encoded by tpiA (LL1134)
   enzyme: D-glyceraldehyde-3-phosphate aldose-ketose-isomerase [Methanocaldococcus jannaschii], encoded by tpiA (MJ1528)
   enzyme: triosephosphate isomerase [Lactobacillus delbrueckii], encoded by tpiA (O32757)
   enzyme: triose phosphate isomerase, gene not recorded (protein cytosolic triose phosphate isomerase); inhibited by β-D-fructose 1,6-bisphosphate, 2-phosphoglycolate, succinate, ATP, citrate, 2-phospho-D-glycerate (competitive), 2,3-diphospho-D-glycerate (competitive), β-D-glucose 6-phosphate, β-D-fructofuranose 6-phosphate, 3-phospho-D-glycerate (competitive), α-D-glucopyranose 1-phosphate, phosphoenolpyruvate (competitive), chloroacetol-phosphate (irreversible)
   enzyme: triosephosphate isomerase [Methanothermobacter thermautotrophicus], encoded by tpiA (MTH_1041)
   enzyme: triosephosphate isomerase [Thermotoga maritima], encoded by pgk (TM_0689); located in cytosol
   enzyme: triosephosphate isomerase [Synechocystis sp. PCC 6803], encoded by tpiA (Q95554)
   enzyme: triosephosphate isomerase [Homo sapiens], encoded by TPI1 (P60174)
   enzyme: triose phosphate isomerase [Pyrococcus woesei], encoded by tpiA (P62003)
   enzyme: triosephosphate isomerase [Mycoplasma pneumoniae], encoded by tpiA (MPN_629)
   enzyme: triosephosphate isomerase, gene not recorded (protein cytosolic triosephosphate isomerase); inhibited by iodoacetate, arsenate (competitive), 2-phosphoglycolate (competitive), copper sulfate, p-hydroxymercuribenzoate
   enzyme: triose-phosphate isomerase [Arabidopsis thaliana], encoded by CTIMC (At3g55440); inhibited by glutathione disulfide
   enzyme: triosephosphate isomerase, gene not recorded (protein plastidic triosephosphate isomerase); inhibited by p-hydroxymercuribenzoate, copper sulfate, iodoacetate, arsenate (competitive), 2-phospho-D-glycerate (competitive)
   enzyme: triose-phosphate isomerase [Escherichia coli], encoded by tpiA (b3919); inhibited by 2-phosphoglycolate (competitive); located in cytosol
6. D-glyceraldehyde 3-phosphate + phosphate + NAD+ <=> H+ + 3-phospho-D-glyceroyl phosphate + NADH (EC 1.2.1.12; GAPOXNPHOSPHN-RXN)
   enzyme: glyceraldehyde-3-phosphate dehydrogenase [Thermotoga maritima], encoded by gap (TM_0688); inhibited by L-glyceraldehyde 3-phosphate (allosteric), arsenate (allosteric), D-glyceraldehyde 3-phosphate (allosteric); located in cytosol
   enzyme: NAD-dependent glyceraldehyde-3-phosphate dehydrogenase [Pinus sylvestris], encoded by GapCp1 (O65876); located in chloroplast
   enzyme: glyceraldehyde-3-phosphate dehydrogenase [Mycoplasma pneumoniae], encoded by gapA (MPN_430); located in cytosol
   enzyme: glyceraldehyde 3-phosphate dehydrogenase [Arabidopsis thaliana], encoded by GapA-1 (At3g26650)
   enzyme: NAD+-dependent glyceraldehyde-3-phosphate dehydrogenase [Streptococcus mutans], encoded by gapC (Q8DVV3); inhibited by NADH (competitive), β-D-fructose 1,6-bisphosphate (competitive), cyclic-AMP (competitive), AMP (competitive), ADP (competitive), ATP (competitive), phosphoenolpyruvate (noncompetitive)
   enzyme: glyceraldehyde 3-phosphate dehydrogenase [Solanum tuberosum], encoded by GAPC (Q8LK04)
   enzyme: glyceraldehyde-3-phosphate dehydrogenase, gene not recorded (protein GAP)
   enzyme: glyceraldehyde-3-phosphate dehydrogenase [Lactobacillus delbrueckii], encoded by gap (O32755)
   enzyme: glyceraldehyde-3-phosphate dehydrogenase [Escherichia coli], encoded by gapA (b1779); activated by arsenate; inhibited by iodoacetate; located in cytosol
   enzyme: glyceraldehyde 3-phosphate dehydrogenase, gene not recorded (protein glyceraldehyde 3-phosphate dehydrogenase subunit); inhibited by Cu2+, Hg2+, p-chloromercuribenzoate, iodoacetamide
   enzyme: glyceraldehyde-3-phosphate dehydrogenase [Ogataea angusta], encoded by GPD (HPODL_04957)
   enzyme: glyceraldehyde-3-phosphate dehydrogenase [Homo sapiens], encoded by GAPDHS (HSD-35)
   enzyme: NAD-dependent glyceraldehyde-3-phosphate dehydrogenase, gene not recorded; inhibited by NADH (competitive), 2,3-diphospho-D-glycerate (competitive)
   enzyme: glyceraldehyde-3-phosphate dehydrogenase [Homo sapiens], encoded by GAPDH (CDABP0047); located in cytoplasm
   enzyme: glyceraldehyde-3-phosphate dehydrogenase [Bacillus coagulans], encoded by gap
   follows step 4
7. 3-phospho-D-glyceroyl phosphate + ADP <=> 3-phospho-D-glycerate + ATP (EC 2.7.2.3; PHOSGLYPHOS-RXN)
   enzyme: phosphoglycerate kinase [Homo sapiens], encoded by PGK2 (P07205); located in cytosol
   enzyme: phosphoglycerate kinase [Escherichia coli], encoded by pgk (b2926); cofactors: Mg2+; located in cytosol
   enzyme: phosphoglycerate kinase [Candida boidinii], encoded by PGK (Q5KTR2)
   enzyme: phosphoglycerate kinase [Thermotoga maritima], encoded by pgk (TM_0689); located in cytosol
   enzyme: 3-phosphoglycerate kinase, gene not recorded (protein cytosolic 3-phosphoglycerate kinase); inhibited by ATP
   enzyme: phosphoglycerate kinase [Mycoplasma pneumoniae], encoded by pgk (MPN_429); located in cytosol
   enzyme: phosphoglycerate kinase [Homo sapiens], encoded by PGK1 (MIG10)
   enzyme: 3-phosphoglycerate kinase [Spinacia oleracea], encoded by PGK1 (P29409); inhibited by ATP; located in chloroplast
   enzyme: phosphoglycerate kinase [Lactobacillus delbrueckii], encoded by pgk (O32756)
   enzyme: phosphoglycerate kinase [Synechocystis sp. PCC 6803], encoded by pgk; located in cytosol
8. 3-phospho-D-glycerate <=> 2-phospho-D-glycerate (EC 5.4.2.12; 3PGAREARR-RXN)
   enzyme: 2,3-bisphosphoglycerate-independent phosphoglycerate mutase [Escherichia coli], encoded by gpmM (b3612); cofactors: Mn2+; located in cytosol
   enzyme: 2,3-bisphosphoglycerate-independent phosphoglycerate mutase [Mycoplasma pneumoniae], encoded by pgmI (MPN_628)
   enzyme: phosphoglycerate mutase [Methanothermobacter thermautotrophicus], encoded by apgM1 (MTH_1591), apgM2 (MTH_418)
   enzyme: 2,3-bisphosphoglycerate-independent phosphoglycerate mutase [Methanocaldococcus jannaschii], encoded by apgM1 (MJ1612); activated by Mg2+ (allosteric)
   enzyme: 2,3-bisphosphoglycerate-dependent phosphoglycerate mutase [Zea mays], encoded by PGAM-i (P30792); located in cytosol
   enzyme: phosphoglycerate mutase [Synechococcus elongatus], encoded by pgam1 (Q31R02)
   enzyme: 2,3-bisphosphoglycerate-independent phosphoglycerate mutase [Pyrococcus furiosus], encoded by pgm
9. 3-phospho-D-glycerate <=> 2-phospho-D-glycerate (EC 5.4.2.11; RXN-15513)
   enzyme: 2,3-bisphosphoglycerate-dependent phosphoglycerate mutase [Saccharomyces cerevisiae], encoded by GPM1 (YKL152C); cofactors: 2,3-diphospho-D-glycerate
   enzyme: 2,3-bisphosphoglycerate-dependent phosphoglycerate mutase [Homo sapiens], encoded by BPGM (P07738), PGAM2 (P15259); cofactors: 2,3-diphospho-D-glycerate
   enzyme: 2,3-bisphosphoglycerate-dependent phosphoglycerate mutase [Homo sapiens], encoded by PGAM1 (CDABP0006); cofactors: 2,3-diphospho-D-glycerate; located in cytosol
   enzyme: phosphoglycerate mutase [Escherichia coli], encoded by gpmA (b0755); cofactors: 2,3-diphospho-D-glycerate; inhibited by vanadate, phosphate, K+; located in cytosol
   enzyme: 2,3-bisphosphoglycerate-dependent phosphoglycerate mutase [Thermotoga maritima], encoded by apgM (TM_1774); cofactors: 2,3-diphospho-D-glycerate
   follows step 7
10. 2-phospho-D-glycerate <=> phosphoenolpyruvate + H2O (EC 4.2.1.11; 2PGADEHYDRAT-RXN)
   enzyme: phosphoglycerate enolase [Homo sapiens], encoded by ENO2 (P09104), ENO3 (P13929), ENO1 (P06733); located in cytosol
   enzyme: enolase [Pyrococcus furiosus], encoded by eno (PF0215); cofactors: Mn2+, Mg2+; inhibited by citrate (competitive), D-threo-isocitrate
   enzyme: enolase [Saccharomyces cerevisiae], encoded by ENO2 (YHR174W)
   enzyme: enolase, gene not recorded (protein cytosolic enolase); activated by Mg2+; inhibited by diphosphate (competitive), Ni2+ (competitive), 2-phosphoglycolate (competitive), fluoride, Ca2+ (noncompetitive)
   enzyme: enolase, gene not recorded (protein Eno); cofactors: Mg2+; inhibited by phosphate (competitive), fluoride (competitive)
   enzyme: enolase [Hevea brasiliensis], encoded by ENO1 (Q9LEJ0)
   enzyme: enolase [Synechococcus elongatus], encoded by eno (Synpcc7942_0639)
   enzyme: enolase, gene not recorded
   enzyme: phosphopyruvate hydratase [Methanothermobacter thermautotrophicus], encoded by eno (MTH_43)
   enzyme: enolase [Escherichia coli], encoded by eno (b2779); cofactors: Mg2+; inhibited by fluoride; located in cytosol, extracellular space, cytoskeleton
   enzyme: enolase [Streptococcus mutans], encoded by eno (SMU_1247); activated by Mg2+ (allosteric); inhibited by fluoride (competitive), fluoride (noncompetitive), acidulated phosphate fluoride (competitive)
   enzyme: enolase [Mycoplasma pneumoniae], encoded by eno (MPN_606)
   enzyme: enolase [Lactobacillus plantarum], encoded by eno (Q5NJY7)
   enzyme: enolase [Arabidopsis thaliana], encoded by LOC2 (At2g36530); located in cytoplasm
   enzyme: enolase, gene not recorded (protein plastidic enolase); activated by Mg2+; inhibited by Ca2+ (competitive), 2-phosphoglycolate (competitive), diphosphate (competitive), fluoride, Ni2+ (competitive)
   enzyme: enolase [Thermotoga maritima], encoded by eno; located in cytosol
   enzyme: enolase [Methylobacterium extorquens], encoded by eno
   follows step 8
11. H+ + phosphoenolpyruvate + ADP => pyruvate + ATP (EC 2.7.1.40; PEPDEPHOS-RXN)
   enzyme: pyruvate kinase, gene not recorded (protein pyruvate kinase α subunit + pyruvate kinase β subunit); cofactors: K+, Mg2+; activated by D-gluconate 6-phosphate (allosteric); inhibited by oxalate, 2-oxoglutarate, citrate
   enzyme: pyruvate kinase, gene not recorded (protein pyruvate kinase subunit); activated by Co2+ (allosteric), Mn2+ (allosteric), Mg2+ (allosteric), phosphoenolpyruvate (allosteric)
   enzyme: pyruvate kinase, gene not recorded (protein pyruvate kinase subunit); cofactors: K+, Mg2+; inhibited by β-D-fructose 1,6-bisphosphate, L-glutamate (allosteric), ATP (allosteric)
   enzyme: pyruvate kinase [Escherichia coli], encoded by pykF (b1676); cofactors: K+, Mg2+; activated by Ca2+, β-D-fructose 1,6-bisphosphate (allosteric), PTSH-MONOMER (allosteric); inhibited by ATP, Ca2+, GTP, succinyl-CoA; located in cytosol
   enzyme: pyruvate kinase [Synechococcus elongatus], encoded by pyk (Q31S39)
   enzyme: pyruvate kinase, gene not recorded (protein pyruvate kinase subunit); activated by Mg2+ (allosteric), Mn2+ (allosteric), β-D-fructose 1,6-bisphosphate (allosteric), ammonium (allosteric), K+ (allosteric); inhibited by phosphate (allosteric)
   enzyme: pyruvate kinase [Lactococcus lactis], encoded by pyk (LL1332); cofactors: Mg2+; activated by β-D-fructose 1,6-bisphosphate (allosteric)
   enzyme: pyruvate kinase [Homo sapiens], encoded by PKLR (P30613)
   enzyme: pyruvate kinase, gene not recorded; cofactors: K+, Mg2+; activated by L-aspartate (allosteric); inhibited by L-glutamate (allosteric), rutin, oxalate, quercetin
   enzyme: pyruvate kinase [Escherichia coli], encoded by pykA (b1854); cofactors: K+, Mg2+; activated by D-ribose 5-phosphate, AMP (allosteric), D-glucose 6-phosphate; inhibited by phosphate (noncompetitive); located in cytosol
   enzyme: pyruvate kinase [Thermotoga maritima], encoded by pyk (TM_0208)
   enzyme: pyruvate kinase, gene not recorded (protein pyruvate kinase subunit); cofactors: K+, Mg2+; activated by L-aspartate, CMP (allosteric), GMP, AMP, phosphate, L-tryptophan, GDP, 3-phospho-D-glycerate, UDP (allosteric); inhibited by oxalate (competitive), ATP (competitive), fumarate, ATP (noncompetitive), oxalate (noncompetitive), Ni2+, Ca2+, citrate
   enzyme: pyruvate kinase [Homo sapiens], encoded by PKM2 (P14618); located in cytosol
   enzyme: pyruvate kinase, gene not recorded
   enzyme: pyruvate kinase, gene not recorded; cofactors: Mn2+, Mg2+; activated by glucose-1,6-bisphosphate, β-D-fructose 1,6-bisphosphate, cyclic-AMP; inhibited by ADP, ATP, L-alanine (allosteric), Ca2+
   enzyme: pyruvate kinase [Thermoproteus tenax], encoded by pyk
   enzyme: pyruvate kinase [Pyrococcus furiosus], encoded by PF1188
   enzyme: pyruvate kinase [Streptococcus sanguinis], encoded by pykF

Genes (76): glk, HK3, HK1, HXK2, GLK1, Hxk2, HK2, GCK, GL50803_8826, HXK1, glcK, PGI1, pgi, GPIS, ST0242, fruI, GPI, GL50803_9115, pgiA, pfkA, PFKP, PFKM, PFK1, PFK2, pfkB, PFKL, MJ1585, ALDOC, FBA2, ALDOA, fbaA, aroA', FBA1, fbaB, fba, ALDOB, tpiA, pgk, TPI1, CTIMC, gap, GapCp1, gapA, GapA-1, gapC, GAPC, GPD, GAPDHS, GAPDH, PGK2, PGK, PGK1, gpmM, pgmI, apgM1, PGAM-i, apgM2, pgam1, pgm, GPM1, BPGM, PGAM1, gpmA, apgM, PGAM2, ENO2, eno, ENO1, ENO3, LOC2, pykF, pyk, PKLR, pykA, PKM2, PF1188

Identifier: ANAGLYCOLYSIS-PWY
Synonyms: anaerobic glycolysis; Embden-Meyerhof-Parnas pathway; EMP pathway; glycolysis III (glucokinase)
Pathway class: Glycolysis
Part of: homolactic fermentation
Expected taxonomic range: Eukaryota; Bacteria
Key reactions: D-glucopyranose 6-kinase
